Reaction: N-acetyl-D-mannosamine 1-phosphate [side 1] = N-acetyl-D-mannosamine 1-phosphate [side 2]
Mass and charge balanced. Transport between compartments.

The same reaction in each source database:
- ModelSEED: N-Acetyl-D-glucosamine1-phosphate [inside] = N-Acetyl-D-glucosamine1-phosphate [outside]

Names: N-acetyl-D-glucosamine 1-phosphate transport via diffusion (extracellular to periplasm); ACGAM1Ptex; N-acetyl-D-glucosamine 1-phosphate transport via diffusion

Source identifiers: ModelSEED rxn08039
MetaNetX MNXR152755
